Glycerolipid-crepenynate (cpd37143) in ModelSEED biochemistry

formula C18H29OR, charge 0; SMILES *C(=O)CCCCCCC/C=C\CC#CCCCCC

Synonyms: a (9Z)-octadec-9-en-12-ynoyl-containing glycerolipid; a [glycerolipid]-crepenynate

MetaCyc Glycerolipid-crepenynate; ChEBI 88260

Formed in:
- O2 + 2 H+ + 2 FERROCYTOCHROME-B5 + Linoleoyl-groups <=> 2 H2O + 2 FERRICYTOCHROME-B5 + Glycerolipid-crepenynate (rxn46699, EC 1.14.19.39)
- O2 + 2 H+ + Linoleoyl-groups + 2 Fe(II)-[cytochrome b5] <=> 2 H2O + Glycerolipid-crepenynate + 2 Fe(III)-[cytochrome b5] (rxn52307)